Reaction: L-Serine <-> Pyruvate + NH3 (SABIO-RK)

Delftia sp.: L-serine ammonia-lyase (EC 4.3.1.17), dthadh (B2DFG5). Source: Purification, characterization and amino acid sequence of a novel enzyme, D-threo-3-hydroxyaspartate dehydratase, from Delftia sp. HT23 (PMID 20843822).
  L-Serine => Pyruvate + NH3; rate law Michaelis-Menten; kcat 0.18 s^-1, kcat/Km(L-Serine) 4.7 M^-1 s^-1, Km(L-Serine) 0.0387 M
Escherichia coli: threonine synthase (EC 4.2.3.1), thrC (P00934). Source: Mechanisms of interaction of Escherichia coli threonine synthase with substrates and inhibitors (PMID 7907888).
  L-Serine => NH3 + Pyruvate; cofactor Pyridoxal phosphate; recombinant; pH 8, 37 °C; concentration(Pyridoxal phosphate) 0.0001 M, concentration(L-Serine) 0.005 to 0.15 M, Km(L-Serine) 0.15 M, kcat 0.07833 s^-1, concentration(unknown compound) 0.15 mg/ml, Vmax 1.667e-06 mol s^-1 g^-1
Escherichia coli: diaminopropionate ammonia-lyase (EC 4.3.1.15), ygeX (P66899). Source: Characterization of recombinant diaminopropionate ammonia-lyase from Escherichia coli and Salmonella typhimurium (PMID 12821154).
  L-Serine => NH3 + Pyruvate; rate law Michaelis-Menten; recombinant; pH 7.5, 37 °C; concentration(L-Serine) 0 to 0.1 M, kcat/Km(L-Serine) 7.7 M^-1 s^-1, Vmax 1.133e-06 ± 5e-07 mol s^-1 g^-1, Km(L-Serine) 0.0063 ± 0.001 M, kcat 0.049 s^-1
Escherichia coli: L-serine ammonia-lyase (EC 4.3.1.17), tdcB (P0AGF6). Source: Serine and threonine desaminaes of Escherichia coli; activators for a cell-free enzyme (PMID 15390404).
  L-Serine => Pyruvate + NH3; activated by AMP, Reduced glutathione; pH 7.8, 37 °C; Km(L-Serine) 0.0035 M, concentration(AMP) 0.0007 M, concentration(L-Serine) 0 to 5 mg/ml, concentration(Reduced glutathione) 0.013 M
  L-Serine => Pyruvate + NH3; activated by AMP, Reduced glutathione; rate law Activation; pH 7.8, 37 °C; concentration(Reduced glutathione) 0.013 M, concentration(L-Serine) 1 mg/ml, concentration(AMP) 0 to 5 mg/ml, Activation constant(AMP) 0.001 M
Homo sapiens: L-serine ammonia-lyase (EC 4.3.1.17). Source: Enzymatic and biochemical properties of a novel human serine dehydratase isoform (PMID 16580895).
  L-Serine => NH3 + Pyruvate; tissue lung cancer cell; recombinant; pH 8.3; Vmax 0.000105 katal g^-1, concentration(L-Serine) 0.1 M, Km(L-Serine) 0.0444 M, Vmax/Km(L-Serine) 0.002333 katal M^-1 g^-1
Homo sapiens: L-serine ammonia-lyase (EC 4.3.1.17), SDS (P20132). Source: Enzymatic and biochemical properties of a novel human serine dehydratase isoform (PMID 16580895).
  L-Serine => Pyruvate + NH3; tissue lung cancer cell; recombinant; pH 8.3; Km(L-Serine) 0.0673 M, Vmax 0.00176 katal g^-1, Vmax/Km(L-Serine) 0.02617 katal M^-1 g^-1, concentration(L-Serine) 0.1 M
  L-Serine => Pyruvate + NH3; tissue lung cancer cell
Homo sapiens: L-serine ammonia-lyase (EC 4.3.1.17), SDS (P20132). Source: A catalytic mechanism that explains a low catalytic activity of serine dehydratase like-1 from human cancer cells: crystal structure and site-directed mutagenesis studies (PMID 18342636).
  L-Serine => NH3 + Pyruvate; tissue liver; cofactor Pyridoxal phosphate; recombinant; pH 8.3; concentration(L-Serine) 0.001 to 0.05 M, concentration(unknown compound) 5e-08 M, kcat 79 ± 7 s^-1, concentration(Pyridoxal phosphate) 0.0001 M, kcat/Km(L-Serine) 3500 M^-1 s^-1, Km(L-Serine) 0.023 ± 0.001 M
  L-Serine => Pyruvate + NH3; tissue liver; cofactor Pyridoxal phosphate
  L-Serine => NH3 + Pyruvate; tissue liver; cofactor Pyridoxal phosphate
Homo sapiens: L-serine ammonia-lyase (EC 4.3.1.17), SDSL (Q96GA7). Source: Enzymatic and biochemical properties of a novel human serine dehydratase isoform (PMID 16580895).
  L-Serine => NH3 + Pyruvate; tissue lung cancer cell; recombinant; pH 8.3; Km(L-Serine) 0.0322 M, Vmax/Km(L-Serine) 0.004 katal M^-1 g^-1, Vmax 0.00013 katal g^-1, concentration(L-Serine) 0.1 M
  L-Serine => Pyruvate + NH3; tissue lung cancer cell
Homo sapiens: L-serine ammonia-lyase (EC 4.3.1.17), SDSL (Q96GA7). Source: A catalytic mechanism that explains a low catalytic activity of serine dehydratase like-1 from human cancer cells: crystal structure and site-directed mutagenesis studies (PMID 18342636).
  L-Serine => NH3 + Pyruvate; tissue lung cancer cell; cofactor Pyridoxal phosphate; recombinant; pH 8.3; kcat/Km(L-Serine) 330 M^-1 s^-1, concentration(unknown compound) 5e-08 M, concentration(Pyridoxal phosphate) 0.0001 M, concentration(L-Serine) 0.001 to 0.05 M, Km(L-Serine) 0.03 ± 0.002 M, kcat 10 ± 3 s^-1
  L-Serine => Pyruvate + NH3; tissue lung cancer cell; cofactor Pyridoxal phosphate
Proteus vulgaris: tryptophanase (EC 4.1.99.1), tnaA (P28796). Source: Role of aspartate-133 and histidine-458 in the mechanism of tryptophan indole-lyase from Proteus vulgaris (PMID 14503866).
  L-Serine => NH3 + Pyruvate; rate law Michaelis-Menten; recombinant; pH 8, 30 °C; kcat/Km(L-Serine) 35.9 M^-1 s^-1, kcat 1.83 s^-1, Km(L-Serine) 0.0509 M
  L-Serine => NH3 + Pyruvate
Proteus vulgaris: tryptophanase (EC 4.1.99.1), tnaA (P28796). Source: Tryptophanase from Proteus vulgaris: the conformational rearrangement in the active site, induced by the mutation of Tyrosine 72 to phenylalanine, and its mechanistic consequences (PMID 16455316).
  L-Serine => Pyruvate + NH3
  values for mutant Y72F, pH 7.8, 30.0 °C: Km(L-Serine) 0.00464 M, kcat(L-Serine) 0.0303 s^-1, kcat/Km(L-Serine) 6.53 M^-1 s^-1
Rattus norvegicus: L-serine ammonia-lyase (EC 4.3.1.17), Sds (P09367). Source: Serine dehydratase expression decreases in rat livers injured by chronic thioacetamide ingestion (PMID 15724435).
  L-Serine => NH3 + Pyruvate; tissue liver; pH 7.4, 25 °C; Km(L-Serine) 0.1776 ± 0.00665 M, concentration(L-Serine) 0.05 to 0.5 M, concentration(unknown compound) 2 mg/ml, specific enz. activity 4.868e-07 ± 1.95e-08 katal g^-1, Vmax 1.056e-09 ± 4.233e-11 mol/s, Hill coefficient(L-Serine) 1.12 ± 0.12
  L-Serine => Pyruvate + NH3; tissue liver; pH 7.4, 25 °C; Vmax 4.387e-10 ± 3.95e-11 mol/s, specific enz. activity 1.663e-07 ± 1.5e-08 katal g^-1, concentration(L-Serine) 0.05 to 0.5 M, Km(L-Serine) 0.182 ± 0.0091 M, concentration(unknown compound) 2 mg/ml, Hill coefficient(L-Serine) 0.78 ± 0.15
Rattus norvegicus: L-serine ammonia-lyase (EC 4.3.1.17), Sds (P09367). Source: Regulation of the synthesis of serine dehydratase isozymes (PMID 4320029).
  L-Serine => NH3 + Pyruvate; tissue liver; rate law Michaelis-Menten; pH 8.6; Km(L-Serine) 0.072 M, Vmax 5.833e-07 to 8.667e-07 katal g^-1
  L-Serine => Pyruvate + NH3; tissue liver; rate law Michaelis-Menten; pH 8.6; Km(L-Serine) 0.064 M, Vmax 1.3e-07 to 1.917e-07 katal g^-1
Rattus norvegicus: L-serine ammonia-lyase (EC 4.3.1.17), Sds (P09367). Source: Enzymes of serine metabolism in normal, developing and neoplastic rat tissues (PMID 6089514).
  L-Serine => Pyruvate + NH3; tissue liver; rate law Michaelis-Menten; pH 8, 37 °C; Km(L-Serine) 0.071 M, Vmax 5.333e-08 to 9.833e-08 mol s^-1 g^-1
  L-Serine => NH3 + Pyruvate; tissue liver; rate law Michaelis-Menten; pH 8, 37 °C; Km(L-Serine) 0.065 M, Vmax 5.333e-08 to 9.833e-08 mol s^-1 g^-1
  L-Serine => Pyruvate + NH3; tissue liver; cofactor Pyridoxal phosphate; rate law Michaelis-Menten; pH 7.2, 37 °C; Km(L-Serine) 0.066 M, Vmax 0.0002367 to 0.00026 M s^-1, concentration(Pyridoxal phosphate) 0.0004 M
  L-Serine => Pyruvate + NH3; tissue liver; cofactor Pyridoxal phosphate; rate law Michaelis-Menten; pH 7.2, 37 °C; concentration(Pyridoxal phosphate) 0.0004 M, Km(L-Serine) 0.062 M, Vmax 0.001133 to 0.001167 M s^-1
Salmonella typhimurium: diaminopropionate ammonia-lyase (EC 4.3.1.15), dpaL (P40817). Source: Characterization of recombinant diaminopropionate ammonia-lyase from Escherichia coli and Salmonella typhimurium (PMID 12821154).
  L-Serine => Pyruvate + NH3; rate law Michaelis-Menten; recombinant; pH 7.5, 37 °C; kcat/Km(L-Serine) 29 M^-1 s^-1, Vmax 4.817e-06 ± 3.333e-06 mol s^-1 g^-1, Km(L-Serine) 0.00733 ± 0.001 M, kcat 0.213 s^-1, concentration(L-Serine) 0 to 0.1 M
Schizosaccharomyces pombe: L-serine ammonia-lyase (EC 4.3.1.17), sry1 (O59791). Source: Crystal structure of a homolog of mammalian serine racemase from Schizosaccharomyces pombe (PMID 19640845).
  L-Serine => Pyruvate + NH3; cofactor Pyridoxal phosphate; recombinant; pH 8, 30 °C; concentration(Pyridoxal phosphate) 2e-05 M, Km(L-Serine) 0.036 M, concentration(L-Serine) 0.01 M, concentration(unknown compound) 1 mg/ml, Vmax 1.45e-05 mol s^-1 g^-1
  L-Serine => Pyruvate + NH3; cofactor Pyridoxal phosphate